Daxx-Axin-p53 complex

Organism: Homo sapiens

Subunits
Axin-1 (AXIN1, UniProt O15169). Component of the beta-catenin destruction complex required for regulating CTNNB1 levels through phosphorylation and ubiquitination, and modulating Wnt-signaling. Controls dorsoventral patterning via two opposing effects; down-regulates CTNNB1 to inhibit the Wnt signaling pathway and ventralize embryos, but also dorsalizes embryos by activating a Wnt-independent JNK signaling pathway. In Wnt signaling, probably facilitates the phosphorylation of CTNNB1 and APC by GSK3B. Likely to function as a tumor suppressor. Facilitates the phosphorylation of TP53 by HIPK2 upon ultraviolet irradiation. Enhances TGF-beta signaling by recruiting the RNF111 E3 ubiquitin ligase and promoting the degradation of inhibitory SMAD7. Also component of the AXIN1-HIPK2-TP53 complex which controls cell growth, apoptosis and development.
Death domain-associated protein 6 (DAXX, UniProt Q9UER7). Transcription corepressor known to repress transcriptional potential of several sumoylated transcription factors. Down-regulates basal and activated transcription. Its transcription repressor activity is modulated by recruiting it to subnuclear compartments like the nucleolus or PML/POD/ND10 nuclear bodies through interactions with MCSR1 and PML, respectively. Seems to regulate transcription in PML/POD/ND10 nuclear bodies together with PML and may influence TNFRSF6-dependent apoptosis thereby. Inhibits transcriptional activatiopn of PAX3 and ETS1 through direct protein-protein interactions. Modulates PAX5 activity; the function seems to involve CREBBP. Acts as an adapter protein in a MDM2-DAXX-USP7 complex by regulating the RING-finger E3 ligase MDM2 ubiquitination activity. Under non-stress condition, in association with the deubiquitinating USP7, prevents MDM2 self-ubiquitination and enhances the intrinsic E3 ligase activity of MDM2 towards TP53, thereby promoting TP53 ubiquitination and subsequent proteasomal degradation. Upon DNA damage, its association with MDM2 and USP7 is disrupted, resulting in increased MDM2 autoubiquitination and consequently, MDM2 degradation, which leads to TP53 stabilization. Acts as histone chaperone that facilitates deposition of histone H3.3. Acts as targeting component of the chromatin remodeling complex ATRX:DAXX which has ATP-dependent DNA translocase activity and catalyzes the replication-independent deposition of histone H3.3 in pericentric DNA repeats outside S-phase and telomeres, and the in vitro remodeling of H3.3-containing nucleosomes. Does not affect the ATPase activity of ATRX but alleviates its transcription repression activity. Upopn neuronal activation asociates with regulatory elements of selected immediate early genes where it promotes deposition of histone H3.3 which may be linked to transcriptional induction of these genes. Required for the recruitment of histone H3.3:H4 dimers to PML-nuclear bodies (PML-NBs); the process is independent of ATRX and facilitated by ASF1A; PML-NBs are suggested to function as regulatory sites for the incorporation of newly synthesized histone H3.3 into chromatin. In case of overexpression of centromeric histone variant CENPA (as found in various tumors) is involved in its mislocalization to chromosomes; the ectopic localization involves a heterotypic tetramer containing CENPA, and histones H3.3 and H4 and decreases binding of CTCF to chromatin. Proposed to mediate activation of the JNK pathway and apoptosis via MAP3K5 in response to signaling from TNFRSF6 and TGFBR2. Interaction with HSPB1/HSP27 may prevent interaction with TNFRSF6 and MAP3K5 and block DAXX-mediated apoptosis. In contrast, in lymphoid cells JNC activation and TNFRSF6-mediated apoptosis may not involve DAXX. Shows restriction activity towards human cytomegalovirus (HCMV).
Cellular tumor antigen p53 (TP53, UniProt P04637). Acts as a tumor suppressor in many tumor types; induces growth arrest or apoptosis depending on the physiological circumstances and cell type. Involved in cell cycle regulation as a trans-activator that acts to negatively regulate cell division by controlling a set of genes required for this process. One of the activated genes is an inhibitor of cyclin-dependent kinases. Apoptosis induction seems to be mediated either by stimulation of BAX and FAS antigen expression, or by repression of Bcl-2 expression. In cooperation with mitochondrial PPIF is involved in activating oxidative stress-induced necrosis; the function is largely independent of transcription. Induces the transcription of long intergenic non-coding RNA p21 (lincRNA-p21) and lincRNA-Mkln1. LincRNA-p21 participates in TP53-dependent transcriptional repression leading to apoptosis and seem to have to effect on cell-cycle regulation. Implicated in Notch signaling cross-over. Prevents CDK7 kinase activity when associated to CAK complex in response to DNA damage, thus stopping cell cycle progression. Isoform 2 enhances the transactivation activity of isoform 1 from some but not all TP53-inducible promoters. Isoform 4 suppresses transactivation activity and impairs growth suppression mediated by isoform 1. Isoform 7 inhibits isoform 1-mediated apoptosis. Regulates the circadian clock by repressing CLOCK-ARNTL/BMAL1-mediated transcriptional activation of PER2 (PubMed:24051492).